Protein: NOLC1 (nucleolar and coiled-body phosphoprotein 1)
Species: Homo sapiens
Database: PhosphoSitePlus regulatory sites
Protein type: Nucleolus; RNA-binding; Transcription, coactivator/corepressor
UniProt: Q14978

Modified sites with a known effect (1):
- S563 phosphorylation: NGKAAKNsEEEEEEK | function: molecular association, regulation | protein binding: CK2A1 (induced) | PMID 24218616
